2-epi-5-epi-valiolone dehydrogenase / demethylgadusol O-methyltransferase
KEGG ortholog K27180
EC: 1.3.1.126, 2.1.1.391

Functional classification:
KEGG Orthology (KO) > Not Included in Pathway or Brite > Unclassified: metabolism > Enzymes with EC numbers
Enzymes > 1. Oxidoreductases > 1.3  Acting on the CH-CH group of donors > 1.3.1  With NAD+ or NADP+ as acceptor > 1.3.1.126  2-epi-5-epi-valiolone dehydrogenase
Enzymes > 2. Transferases > 2.1  Transferring one-carbon groups > 2.1.1  Methyltransferases > 2.1.1.391  demethylgadusol O-methyltransferase

Genes in model organisms:
Danio rerio (zebrafish): zgc:113054

References:
Osborn AR et al. De novo synthesis of a sunscreen compound in vertebrates. Elife 4:05919 (2015) PMID:25965179
